RPLP0 (ribosomal protein, large, P0)
Signalling relations curated in SPIKE. Organism: Homo sapiens.

- Member of: Ribosomal proteins (family); 60S ribosomal complex (complex)
- Interacts with: PAFAH1B2 (IP) [PMID 16169070]; HPCAL1 (IP) [PMID 16713569]; HSP90AB1 (Y2H) [PMID 16263121, 17145710]; KRI1 (Y2H) [PMID 16169070]; ACTB (Y2H) [PMID 17145710]; SMAD3 (IP) [PMID 15231748, 16189514]; STAU1 (Y2H) [PMID 17145710]; YWHAZ [PMID 15161933]; IKBKG (Y2H) [PMID 14743216, 17145710]; PA2G4 (Y2H) [PMID 17145710]; GAS7 [PMID 16055720]